kdm7aa (ZFIN:ZDB-GENE-030131-9829)
Organism: Danio rerio
Type: Gene Ontology causal activity model

Annotated activities:
- kdm7aa has histone H3K27me2/H3K27me3 demethylase activity [PMID 20194436]
- kdm7aa has histone H3K9 demethylase activity [PMID 20194436]
- kdm7aa acts causally upstream of or within midbrain development [PMID 20194436]